Pathway figure: Dual roles of AIF in cell death and in vital mitochondrial functions
Paper: Apoptosis-inducing factor (AIF) at the crossroad of cell survival and cell death: implications for cancer and mitochondrial diseases. Tran Ngoc Anh Nguyen, et al. Cell Commun Signal. 2025;23(NA). PMC12135473, F2
Candidate Homo sapiens genes, from OCR of the figure and alias matching: MIF, CHCHD4, NDUFS5

Caption: The dual roles of AIF in cell death and in vital mitochondrial functions. (A) In AIF-dependent cell death, AIF is released from the mitochondria, translocates to the cytosol (step 1) and binds to protein partners and parthanatos-associated PAR induced by PARP-1 overactivation (step 2), which facilitates its nuclear entry (step 3). Once inside the nucleus, AIF works with endonucleases and mediates DNA degradation (step 4). (B) On the contrary, pro-survival roles of AIF rely on its interaction with CHCHD4 and involvement in the CHCHD4-dependent mitochondrial import pathway of nuclear-encoded cysteine-rich substrates. Thus, AIF contributes to anterograde signaling pathway from the nucleus to mitochondria. Here, particularly illustrated in the figure is the correct folding and retention of NDUFS5, a subunit of complex I in the mETC. Other mitochondrial activities relevant to AIF/CHCHD4 interaction are mentioned by text. mETC, mitochondrial electron transport chain; PAR, Poly(ADP-Ribose); Hsp70, Heat-shock protein 70; CypA, Cyclophilin A; PARP-1, poly(ADP-ribose) polymerase-1; MIF, macrophage migration inhibitory factor; OMM, outer mitochondrial membrane; IMM, inner mitochondrial membrane. The figure was adapted from Reinhardt et al. [48]
